Rras2: innate immunity interactions
Curated in InnateDB. Organism: Mus musculus.

Eed interacts with Rras2 (physical association). coimmunoprecipitation, stem cell, embryo, PMID 24457600; affinity chromatography technology, PMID 24457600